WDR83 (Homo sapiens): relations recorded in Comparative Toxicogenomics Database
This database curates links between chemicals and genes. Its gene-to-gene pairs are inferred by rule, often only because both genes are linked to the same chemical, so the cited papers may not show a direct effect.

WDR83 has its expression controlled by INS [PMID 28628672].
WDR83 is affected by 2-palmitoylglycerol [PMID 37199045]; 3-isobutyl-1-methyl-7H-xanthine [PMID 28628672]; 4,4'-sulfonyldiphenol [PMID 31601247]; Lactic Acid [PMID 30851411]; aristolochic acid A [PMID 33212167]; atrazine [PMID 22378314]; bisphenol A [PMID 28628672]; bisphenol F [PMID 28628672]; dexamethasone [PMID 28628672]; diazinon [PMID 22964155]; disodium selenite [PMID 18175754]; indometacin [PMID 28628672]; methyl methanesulfonate [PMID 23649840]; temozolomide [PMID 31758290]; thapsigargin [PMID 22378314]; tris(2-butoxyethyl) phosphate [PMID 29024780]; tunicamycin [PMID 22378314, 29453283]; valproic acid [PMID 29154799].